A lipid-related gene of Mus musculus (LIPID MAPS Proteome Database).

EC Number: 3.2.1.45
Catalytic Activity: D-glucosyl-N-acylsphingosine + H(2)O = D- glucose + N-acylsphingosine.
Similarity: Belongs to the glycosyl hydrolase 30 family. {ECO:0000305}.
Subcellular Location: Lysosome membrane; Peripheral membrane protein. Note=Targeting to lysosomes occurs through an alternative MPR-independent mechanism via SCARB2. {ECO:0000250}.
Subunit: Interacts with SCARB2. {ECO:0000250}.
KEGG pathways: Lysosome; Metabolic pathways; Sphingolipid metabolism
Reactome pathways: Glycosphingolipid metabolism
GO function: glucosylceramidase activity (IEA); receptor binding (IPI)
GO process: carbohydrate metabolic process (IEA); cellular response to tumor necrosis factor (IEA); ceramide biosynthetic process (IEA); glucosylceramide catabolic process (IEA); negative regulation of interleukin-6 production (IEA); negative regulation of MAP kinase activity (IEA); positive regulation of protein dephosphorylation (IEA); regulation of water loss via skin (IEA); response to estrogen (IEA); response to glucocorticoid (IEA); response to pH (IEA); response to testosterone (IEA); response to thyroid hormone (IEA); skin morphogenesis (IEA); sphingosine biosynthetic process (IEA); termination of signal transduction (IEA)
GO component: extracellular vesicular exosome (IEA); lysosomal lumen (IDA); lysosomal membrane (IDA)
Domains: Glycoside hydrolase superfamily; Glycoside hydrolase, catalytic domain; Glycoside hydrolase, family 30; Glycosyl hydrolase, family 13, all-beta

Name of this entry: Gba, glucosidase, beta, acid (Mus musculus).